MNXR162752: Transport of Sphingomyelin (D18:0/25:0), Active Transport

Reaction: H(+) (MNXM1) [side 1] + ADP (MNXM40333) [side 1] + Sm (D18:0/25:0), Sphingomyelin (MNXM744901) [side 2] + phosphate (MNXM9) [side 1] = ATP (MNXM3) [side 1] + Sm (D18:0/25:0), Sphingomyelin (MNXM744901) [side 1] + H2O (WATER) [side 1]
Mass and charge balanced. Transport between compartments.

The same reaction in each source database:
- BiGG SPHMYLN1825_hs_ATPt (Transport of Sphingomyelin (D18:0/25:0), Active Transport): ADP C10H12N5O10P2 [cytosol] + H+ [cytosol] + Phosphate [cytosol] + Sm (D18:0/25:0), Sphingomyelin [extracellular] = ATP C10H12N5O13P3 [cytosol] + H2O H2O [cytosol] + Sm (D18:0/25:0), Sphingomyelin [cytosol]
- VMH SPHMYLN1825_hs_ATPt: Water [cytosol] + ATP [cytosol] + Sm (D18:0/25:0), Sphingomyelin [cytosol] => h [cytosol] + ADP [cytosol] + hydrogenphosphate [cytosol] + Sm (D18:0/25:0), Sphingomyelin [extracellular]
